CAT5 (SGD:S000005651)
Organism: Saccharomyces cerevisiae S288C
Type: Gene Ontology causal activity model

Annotated activities:
- CAT5 acts in ubiquinone biosynthetic process [PMID 9452453]
- CAT5 has monooxygenase activity [PMID 11435415]
Other statements:
- CAT5 (located in mitochondrial inner membrane) [PMID 9452453]
- CAT5 (located in mitochondrion) [PMID 24769239]